EC 1.14.14.5: alkanesulfonate monooxygenase (BRENDA)
Reaction: an alkanesulfonate + FMNH2 + O2 = an aldehyde + FMN + sulfite + H2O
Class: Oxidoreductases > Acting on paired donors, with incorporation or reduction of molecular oxygen > With reduced flavin or flavoprotein as one donor, and incorporation of one atom of oxygen into the other donor
Synonyms: alkanesulfonate alpha-hydroxylase, FMNH2-dependent alkanesulfonate monooxygenase, oxygenase, alkanesulfonate 1-mono-, SsuD, SsuE, sulfate starvation-induced protein 6
BRENDA pathways: non-pathway related
KEGG pathways: Sulfur metabolism
MetaCyc pathways: dimethyl sulfide degradation II (oxidation); two-component alkanesulfonate monooxygenase

Protein in Escherichia coli: EC1250, chromosomal gene cluster ssuEADCB [Eichhorn 2000, Eichhorn 1999]; studied in [Van der Ploeg 2001, Eichhorn 2002, Gao 2005, Gao 2007, Abdurachim 2006, Zhan 2008, Carpenter 2010]; ssuD (P80645) [Robbins 2014, Armacost 2014, Dayal 2015, Thakur 2020]
Reaction and mechanism in Escherichia coli: an alkanesulfonate + FMNH2 + O2 = an aldehyde + FMN + sulfite + H2O (absolutely dependent on oxygen) [Eichhorn 1999]; an alkanesulfonate + FMNH2 + O2 = an aldehyde + FMN + sulfite + H2O (catalysis by SsuD probably results in an unstable 1-hydroxysulfonate that spontaneously decomposes to the corresponding aldehyde and sulfite) [Van der Ploeg 2001]; an alkanesulfonate + FMNH2 + O2 = an aldehyde + FMN + sulfite + H2O (kinetic reaction mechanism, charge transfer complex formation with flavin mononucleotide reductase in the alkanesulfonate monooxygenase system) [Gao 2007]; an alkanesulfonate + FMNH2 + O2 = an aldehyde + FMN + sulfite + H2O (mechanism of flavin reduction in the alkanesulfonate monooxygenase system, overview) [Gao 2007, Zhan 2008]
Natural substrates and products in Escherichia coli: R-CH2-SO3H + FMNH2 + O2 -> R-CHO + FMN + sulfite + H2O [Eichhorn 1999]; an alkansulfonate + FMNH2 + O2 -> an aldehyde + FMN + sulfite + H2O [Gao 2005]; an alkanesulfonate + FMNH2 + O2 -> an aldehyde + FMN + sulfite + H2O (the enzyme is involved in scavenging sulfur from alkanesulfonates under sulfur starvation) [Gao 2007]; an alkanesulfonate + FMNH2 + O2 -> an aldehyde + FMN + sulfite + H2O (the enzyme system is involved in scavenging sulfur from alkanesulfonates under sulfur starvation, overview) [Gao 2007]; an alkanesulfonate + FMNH2 + O2 => an aldehyde + FMN + sulfite + H2O (the two-component alkanesulfonate monooxygenase system, with the flavin mononucleotide reductase, SsuE, being a part of it besides SsuD, utilizes reduced flavin as a substrate to catalyze a unique desulfonation reaction during times of sulfur starvation, protein-protein interactions are important in the mechanism of flavin transfer) [Abdurachim 2006]; the two-component alkanesulfonate monooxygenase system from Escherichia coli includes an FMN reductase, SsuE, and an FMNH2-dependent alkanesulfonate monooxygenase, SsuD, involved in the acquisition of sulfur from alkanesulfonates during sulfur starvation, overview [Zhan 2008]
Substrates and products in Escherichia coli: 1,3-dioxo-2-isoindolineethanesulfonic acid + FMNH2 + O2 -> (1,3-dioxo-1,3-dihydro-2H-isoindol-2-yl)acetaldehyd + FMN + sulfite + H2O [Eichhorn 2000, Eichhorn 1999]; 2-(4-pyridyl)ethanesulfonic acid + FMNH2 + O2 -> pyridin-4-ylacetaldehyde [Eichhorn 2000, Eichhorn 1999]; 4-phenyl-1-butanesulfonic acid + FMNH2 + O2 -> 4-phenylbutanol + FMN + sulfite + H2O [Eichhorn 2000, Eichhorn 1999]; butanesulfonic acid + FMNH2 + O2 -> butanal + FMN + sulfite + H2O [Eichhorn 2000, Eichhorn 1999]; decanesulfonic acid + FMNH2 + O2 -> decanal + FMN + sulfite + H2O [Eichhorn 2000, Eichhorn 1999]; hexanesulfonic acid + FMNH2 + O2 -> hexanal + FMN + sulfite + H2O [Eichhorn 2000, Eichhorn 1999]; MOPS + FMNH2 + O2 -> ? [Eichhorn 2000, Eichhorn 1999]; further substrates: sulfoacetate, ethanesulfate, propanesulfonate, 2-hydroxyethanesulfonic acid, 3-aminopropanesulfate, no substrate: taurine [Eichhorn 2000]; N-phenyltaurine + FMNH2 + O2 -> anilinoacetaldehyde + FMN + sulfite + H2O [Eichhorn 2000, Eichhorn 1999]; octanesulfonic acid + FMNH2 + O2 -> octanal + FMN + sulfite + H2O [Eichhorn 2000, Eichhorn 1999]; pentanesulfonic acid + FMNH2 + O2 -> pentaldehyde + FMN + sulfite + H2O [Eichhorn 2000, Eichhorn 1999]; PIPES + FMNH2 + O2 -> ? [Eichhorn 2000, Eichhorn 1999]; no substrates are taurine, methanesulfonic acid, benzenesulfonic acid, L-cysteic acid, ethanedisulfonic acid, toluene-4-sulfonic acid, p-sulfobenzoic acid, benzenesulfonic acid, 4-hydroxybenzenesulfonic acid, SsuD is able to desulfonate C-2 to C-10 unsubstituted alkanesulfonates, substituted ethanesulfonic acids and HEPES, the catalytic efficiency increases with increasing chain length up to decanesulfonic acid [Eichhorn 1999]; an alkanesulfonate + FMNH2 + O2 -> an aldehyde + FMN + sulfite + H2O [Gao 2007]; an alkanesulfonate + FMNH2 + O2 -> an aldehyde + FMN + sulfite + H2O (mechanism of flavin reduction in the alkanesulfonate monooxygenase system, the FMN reductase, SsuE, catalyzes the reduction of FMN by NADPH, and the reduced flavin is transferred to the monooxygenase, SsuD, overview) [Gao 2007]; mechanism of flavin reduction in the alkanesulfonate monooxygenase system, consisting of the alkanesulfonate monooxygenase and the flavin mononucleotide reductase, which catalyzes the reduction of FMN by NADPH, overview [Gao 2007]; an alkanesulfonate + FMNH2 + O2 => an aldehyde + FMN + sulfite + H2O [Abdurachim 2006]; the enzyme interacts with the flavin mononucleotide reductase, SsuE, in a 1:1 monomeric association, mechanism of protein-protein interaction not leading to overall conformational changes in protein structure, overview [Abdurachim 2006]
Substrates and products in Escherichia coli: octanesulfonate + FMNH2 + O2 -> octanal + FMN + sulfite + H2O (SsuD shows a clear preference for FMNH2, reaction via C4a-(hydro)peroxyflavin intermediate) [Zhan 2008]; Cys54 in SsuD may be either directly or indirectly involved in stabilizing the C4a-(hydro)peroxyflavin intermediate formed during catalysis through hydrogen bonding interactions [Carpenter 2010]; octanesulfonate + FMNH2 + O2 -> octanal + FMN + sulfite + H2O [Carpenter 2010, Armacost 2014, Dayal 2015, Thakur 2020]; residues Arg226 donates a proton to the FMN-O? intermediate, triggering a conformational change that opens the enzyme to solvation and promotes product release, solvent and kinetic isotope studies [Robbins 2014]
Cofactors in Escherichia coli: FMNH2 [Eichhorn 2000, Eichhorn 1999, Van der Ploeg 2001, Gao 2007, Abdurachim 2006, Zhan 2008]; FMN [Carpenter 2010]
KM in Escherichia coli: 0.035 mM for decanesulfonic acid [Eichhorn 1999]; 0.044 mM for octanesulfonic acid [Eichhorn 1999]; 0.095 mM for hexanesulfonic acid [Eichhorn 1999]; 0.11 mM for 4-phenyl-1-butanesulfonic acid [Eichhorn 1999]; 0.114 mM for 1,3-dioxo-2-isoindolineethanesulfonic acid [Eichhorn 1999]; 0.139 mM for 2-(4-pyridyl)ethanesulfonic acid [Eichhorn 1999]; 0.189 mM for pentanesulfonic acid [Eichhorn 1999]; 0.237 mM for N-phenyltaurine [Eichhorn 1999]; 0.617 mM for MOPS [Eichhorn 1999]; 0.87 mM for butanesulfonic acid [Eichhorn 1999]; 1.11 mM for PIPES [Eichhorn 1999]; stopped-flow kinetics [Gao 2007]; rapid reaction kinetic analysis of SsuE-catalyzed flavin reduction using NADPH [Gao 2007]; steady-state kinetics [Abdurachim 2006]; kinetics of reaction of SsuD with FMNH2, rapid reaction and stopped flow kinetic analyses, dissociation constants for FMN and FMNH2, detailed overview [Zhan 2008]; 0.0075 mM for octanesulfonate (mutant C54S) [Carpenter 2010]; 0.0264 mM for octanesulfonate (mutant C54A) [Carpenter 2010]; 0.044 mM for octanesulfonate (wild-type SsuD) [Carpenter 2010]; 0.0312 mM for octanesulfonate (wild-type, pH 7.5, temperature not specified in the publication) [Armacost 2014]; 0.0322 mM for octanesulfonate (mutant E20A, pH 7.5, temperature not specified in the publication) [Armacost 2014]; 0.0363 mM for octanesulfonate (mutant D111A, pH 7.5, temperature not specified in the publication) [Armacost 2014]; 0.043 mM for octanesulfonate (wild-type, pH 7.5, 25°C) [Dayal 2015]; 0.157 mM for octanesulfonate (mutant D251A/D252A/E253A, pH 7.5, 25°C) [Dayal 2015]
kcat in Escherichia coli: 0.093 s-1 for octanesulfonate (mutant C54A) [Carpenter 2010]; 0.47 s-1 for octanesulfonate (mutant C54S) [Carpenter 2010]; 0.86 s-1 for octanesulfonate (wild-type SsuD) [Carpenter 2010]; 0.065 s-1 for octanesulfonate (mutant E20A, pH 7.5, temperature not specified in the publication) [Armacost 2014]; 0.675 s-1 for octanesulfonate (mutant D111A, pH 7.5, temperature not specified in the publication) [Armacost 2014]; 0.73 s-1 for octanesulfonate (wild-type, pH 7.5, temperature not specified in the publication) [Armacost 2014]; 0.85 s-1 for octanesulfonate (mutant D251A/D252A/E253A, pH 7.5, 25°C) [Dayal 2015]; 0.88 s-1 for octanesulfonate (wild-type, pH 7.5, 25°C) [Dayal 2015]
kcat/KM in Escherichia coli: 3.3 mM-1 s-1 for octanesulfonate (mutant C54A) [Carpenter 2010]; 20 mM-1 s-1 for octanesulfonate (wild-type SsuD) [Carpenter 2010]; 63.3 mM-1 s-1 for octanesulfonate (mutant C54S) [Carpenter 2010]; 18 mM-1 s-1 for octanesulfonate (mutant D111A, pH 7.5, temperature not specified in the publication) [Armacost 2014]; 18 mM-1 s-1 for octanesulfonate (mutant E20A, pH 7.5, temperature not specified in the publication) [Armacost 2014]; 23 mM-1 s-1 for octanesulfonate (wild-type, pH 7.5, temperature not specified in the publication) [Armacost 2014]; 0.005 mM-1 s-1 for octanesulfonate (mutant D251A/D252A/E253A, pH 7.5, 25°C) [Dayal 2015]; 0.02 mM-1 s-1 for octanesulfonate (wild-type, pH 7.5, 25°C) [Dayal 2015]
Specific activity in Escherichia coli: 2.5 µmol/min/mg [Eichhorn 1999]
Function in Escherichia coli: physiological function (salt bridges between Arg297 and Glu20 or Asp111 are not critical to the desulfonation mechanism. The predicted role of residue Arg297 is to favorably interact with the phosphate group of the reduced flavin. Arg226 functions as a protection group shielding FMNOO- from bulk solvent and is more pronounced when both FMNOO- and octanesulfonate are bound) [Armacost 2014]; physiological function (optimal transfer of reduced flavin from NADPH-dependent FMN reductase SsuE to SsuD requires defined protein-protein interactions, but diffusion can occur under specified conditions. A SsuD variant containing substitutions of charged residues shows a 4fold decrease in coupled assays that include SsuE to provide reduced FMN, but there is no activity observed with an SsuD variant containing a deletion of the alpha-helix containing conserved charged amino acids) [Dayal 2015]
Variants in Escherichia coli: C54A (has little effect on FMN or FMNH2 binding, kcat/Km value decreases 6fold relative to wild-type) [Carpenter 2010]; C54S (has little effect on FMN or FMNH2 binding, kcat/Km value increases 3fold relative to wild-type. Is able to generate the C4a-(hydro)peroxyflavin, but the rate of formation is increased 10fold relative to wild-type) [Carpenter 2010]; D111A (kcat/Km vlaue similar to wild-type) [Armacost 2014]; E20A (kcat/Km vlaue similar to wild-type) [Armacost 2014]; D251A/D252A/E253A (mutation of conserved charged amino acids, 4fold decrease in kcat/Km value) [Dayal 2015]; DELTA251-261 (deletion of alpha-helix containing conserved charged amino acids, complete loss of activity) [Dayal 2015]; F261W complete loss of activity [Thakur 2020]; R263A similar kinetic parameters as wild-type [Thakur 2020]; R263A/R271A similar kinetic parameters as wild-type [Thakur 2020]; R271A mutation does not alter the catalytic activity, but in the presence of reduced flavin the variant is more susceptible to proteolytic digestion compared to wild-type [Thakur 2020]
Subunits in Escherichia coli: homotetramer (4 * 41200, SDS-PAGE) [Eichhorn 1999]; tetramer (4 * 41605, mass spectrometry) [Gao 2005]
Molecular weight in Escherichia coli: 41200 Da (4 * 41200, SDS-PAGE) [Eichhorn 1999]; 181000 Da (gel filtration) [Eichhorn 1999]; 41605 Da (4 * 41605, mass spectrometry) [Gao 2005]
pH optimum in Escherichia coli: 9.1 (in 10 mM Tris-HCl) [Eichhorn 1999]; 7.5 (assay at) [Gao 2007, Zhan 2008]
Temperature optimum in Escherichia coli: 30 °C (enzyme assay) [Eichhorn 1999]; 25 °C (assay at) [Zhan 2008]
Storage in Escherichia coli: -20°C, 15% glycerol, the activity increases slightly during the first 2 to 3 weeks of storage [Eichhorn 1999]; -80°C [Carpenter 2010]
Crystal structure in Escherichia coli: X-ray characterization, tetramer 96 A x 90 A x 66 A, comprises two homodimers, monomer 60A x 50 A x 40 A, TIM-barrel protein [Eichhorn 2002]; molecular dynamics simulations for Ssud in substrate-free form, bound with FMNH2, bound with a C4a-peroxyflavin intermediate (FMNOO?), bound with octanesulfonate, cobound with FMNH2 and octanesulfonate, and cobound with FMNOO? and octanesulfonate [Armacost 2014]; molecular dynamics simulations of wild-type SsuD and variant enzymes bound with different combinations of FMNH2, C4a-peroxyflavin intermediate FMNOO-, and octanesulfonate. Mobile loop conformations are open, closed, and semiclosed. The substrate-free SsuD system has a wide opening capable of providing full access for substrates to enter the active site. Upon binding FMNH2, SsuD adopts a closed conformation. Salt bridges, Asp111-Arg263 and Glu205-Arg271, are particularly important in maintaining the closed conformation. With both FMNH2 and octanesulfonate bound in SsuD, a second conformation is formed dependent upon a favorable pi-pi interaction between residues His124 and Phe261 [Thakur 2020]
Cloning in Escherichia coli: expressed in Escherichia coli [Eichhorn 1999]; gene ssuD, the alkanesulfonate monooxygenase system, expressed from the ssuEADCB operon, is comprised of a flavin reductase encoded by ssuE and monooxygenase encoded by ssuD, ssuD expressionin strain BL21(DE3) [Gao 2007]; expression of His-tagged enzyme in Escherichia coli strain BL21(DE3) [Abdurachim 2006]; ligated into pET21a plasmid containing the ssuD gene, wild-type and mutants expressed in Escherichia coli BL21(DE3) super-competent cells [Carpenter 2010]
Purification in Escherichia coli: recombinant His-tagged enzyme from Escherichia coli strain BL21(DE3) by nickel affinity chromatography [Abdurachim 2006]
Names used in Escherichia coli: SsuD [Gao 2005, Gao 2007, Abdurachim 2006, Zhan 2008, Carpenter 2010, Robbins 2014, Thakur 2020]; SsuE [Gao 2007, Zhan 2008]; FMNH2-dependent alkanesulfonate monooxygenase [Zhan 2008]; YcbN [Thakur 2020]
KM (mM) in Escherichia coli: 0.05 octanesulfonate wild-type, pH 7.5, 25°C [Thakur 2020]; 0.057 octanesulfonate mutant R271A, pH 7.5, 25°C [Thakur 2020]; 0.113 octanesulfonate mutant R263A/R271A, pH 7.5, 25°C [Thakur 2020]; 0.235 octanesulfonate mutant R263A, pH 7.5, 25°C [Thakur 2020]
kcat (1/s) in Escherichia coli: 0.84 octanesulfonate wild-type, pH 7.5, 25°C [Thakur 2020]; 1.03 octanesulfonate mutant R263A, pH 7.5, 25°C [Thakur 2020]; 1.1 octanesulfonate mutant R263A/R271A, pH 7.5, 25°C [Thakur 2020]; 1.4 octanesulfonate mutant R271A, pH 7.5, 25°C [Thakur 2020]
kcat/KM (1/mM/s) in Escherichia coli: 4.4 octanesulfonate mutant R263A, pH 7.5, 25°C [Thakur 2020]; 10 octanesulfonate mutant R263A/R271A, pH 7.5, 25°C [Thakur 2020]; 17 octanesulfonate wild-type, pH 7.5, 25°C [Thakur 2020]; 25 octanesulfonate mutant R271A, pH 7.5, 25°C [Thakur 2020]

Protein in Pseudomonas fluorescens: msuD (Q3K9A1) [Liew 2021]
Reaction and mechanism in Pseudomonas fluorescens: an alkanesulfonate + FMNH2 + O2 = an aldehyde + FMN + sulfite + H2O (proposed mechanism for two-component flavin-dependent alkanesulfonate monooxygenases based on the ternary-MsuD structure, overview) [Liew 2021]
Natural substrates and products in Pseudomonas fluorescens: an alkanesulfonate + FMNH2 + O2 -> an aldehyde + FMN + sulfite + H2O [Liew 2021]; methanesulfonate + FMNH2 + O2 -> formaldehyde + FMN + sulfite + H2O [Liew 2021]
Substrates and products in Pseudomonas fluorescens: 2-[4-(2-hydroxyethyl)piperazin-1-yl]ethanesulfonate + FMNH2 + O2 -> ? + FMN + sulfite + H2O (HEPES) [Liew 2021]; 3-(N-morpholino)propanesulfonate + FMNH2 + O2 -> ? + FMN + sulfite + H2O (MOPS) [Liew 2021]; when both the lid and C-terminus are ordered and bound in ternary-MsuD, the active site appears completely enclosed from bulk solvent. The apparent volume is larger than methanesulfonate (MS-), consistent with previously observed activity against larger sulfonate substrates. Therefore, molecular docking of substrates ranging in size from pentanesulfonate to PIPES is explored. Docking returns possible poses with the sulfonate moiety in a similar orientation as observed for MS-, but with variable positioning of alkyl groups. Molecular docking defines MsuD as a small- to medium-chain alkanesulfonate monooxygenase. Substrate binding structures for methanesulfonate (alkanesulfonate), FMNH2, and O2, involving the enzyme's C-terminuns, overview [Liew 2021]; octanesulfonate + FMNH2 + O2 -> octanal + FMN + sulfite + H2O [Liew 2021]; octanesulfonate + FMNH2 + O2 -> octaldehyde + FMN + sulfite + H2O [Liew 2021]; pentanesulfonate + FMNH2 + O2 -> pentaldehyde + FMN + sulfite + H2O [Liew 2021]; pentanesulfonate + FMNH2 + O2 -> pentaldehyde + FMN + sulfite + H2O (62% of the activtiy with octanesulfonate) [Liew 2021]; piperazine-N,N'-bis(2-ethanesulfonate) + FMNH2 + O2 -> ? + FMN + sulfite + H2O (PIPES) [Liew 2021]
Cofactors in Pseudomonas fluorescens: FMNH2 (dependent on, not permanently enzyme bound, binding structure, overview) [Liew 2021]
Function in Pseudomonas fluorescens: evolution (the enzymes SfnG, MsuC, and MsuD are members of a small subset of flavin-dependent monooxygenases that are characterized by their use of reduced flavin as a cosubstrate rather than a cofactor. Termed two-component flavin-dependent monooxygenases, members of this family lack an NAD(P)H-binding site and therefore require a separate reduced NAD(P)H:oxidized flavin mononucleotide (FMN) oxidoreductase to provide the FMNH- cosubstrate) [Liew 2021]; metabolism (small- to medium-chain alkanesulfonate monooxygenase enzyme MsuD plays a role in the sulfur assimilation pathway. The flavin-dependent monooxygenases SfnG, MsuC, and MsuD convert DMSO2 to sulfite. SfnG converts DMSO2 to methanesulfinate (MSI-), MsuC oxidizes MSI- to methanesulfonate (MS-), and MsuD catalyzes the conversion of MS- to sulfite. Together SfnG and MsuD are responsible for sequential cleavage of the two C-S bonds of DMSO2, and each methyl group is presumed to be oxidized to formaldehyde) [Liew 2021]; molecular docking, structure-function analysis, roles of the active site lid, the protein C terminus, and an active site loop in flavin and/or alkanesulfonate binding, overview. These structures position MS- closest to the flavin N5 position, consistent with an N5-(hydro)peroxyflavin mechanism rather than a classical C4a-(hydro)peroxyflavin mechanism. A fully enclosed active site is observed in the ternary complex, mediated by interchain interaction of the C-terminus at the tetramer interface identifying a function of the protein C-terminus in this protein family in stabilizing tetramer formation and the alkanesulfonate-binding site. The structures of MsuD with and without ligands support ordered binding for FMNH- and MS-, and the preferential binding of FMN first within chains A/C and E/G is suggestive of possible cooperativity. Without ligands, the active site lid, the sulfonate-binding loop, and the protein C terminus are disordered [Liew 2021]; physiological function (bacterial two-component flavin-dependent monooxygenases cleave the stable C-S bond of environmental and anthropogenic organosulfur compounds. The monooxygenase MsuD converts methanesulfonate (MS-) to sulfite, completing the sulfur assimilation process during sulfate starvation) [Liew 2021]
Subunits in Pseudomonas fluorescens: MsuD adopts a classic (beta/alpha)8 TIM barrel fold with four insertion segments (ISs) to the (beta/alpha)8 core of MsuD: IS-1 includes two beta-strands (labeled beta1a/b), IS-2 includes an alpha-helix (labeled alpha4a), IS-3 includes a beta-hairpin (labeled beta4a/b); and IS-4 includes three alpha-helices (labeled alpha7a/b/c), a 310 helix (labeled nu7d), and three short beta-strands (labeled beta7a/b/c). In addition, MsuD contains an extended protein C-terminus involved in catalysis [Liew 2021]; oligomer (the ligand free enzyme forms a dimer-of-dimers structure in cyrstals, while the liganded enzyme froms a dimer-of-tetramers, overview) [Liew 2021]
pH optimum in Pseudomonas fluorescens: 7.5 (assay at) [Liew 2021]
Crystal structure in Pseudomonas fluorescens: alkanesulfonate monooxygenase unliganded and with a bound flavin and alkanesulfonate, co-crystallization with greater than 5fold molar excess of both ligands, sitting drop vapor diffusion, mixing of 0.001 ml of 8 mg/ml protein solution with 0.001 ml of reservoir solution containing 12-18% w/v PEG 3350, and either 0.14-0.20 M succinate or 0.2-0.3 M sodium acetate set up at room temperature, equilibration againt 0.6 ml of reservoir solution, soaking of crystals in 0.002 ml of reservoir solution supplemented with 2 mM FMN and 2 mM methanesulfonate and 0.001 ml containing MsuD crystals and incubated for over 16 h at 18°C, X-ray diffraction structure determination and analysis at 2.4-2.8 A resolution, ternary-MsuD crystallized in the space group P61 with four MsuD chains per asymmetric unit, arranged as a dimer-of-dimers. In the absence of ligands, MsuD crystallizes in space group P21 with two MsuD tetramers (chains A/B/C/D and E/F/G/H) per asymmetric unit. The active site of MsuD is solvent exposed without FMN bound. Molecular replacement of the unliganded MsuD dataset using the structure of homologue SsuD from Escherichia coli strain K12 (PDB ID 1NQK) as template, modeling [Liew 2021]; structures of MsuD in different liganded states. The active site of MsuD is solvent exposed without FMN bound. Substrate methanesulfonate is positioned closest to the flavin N5 position, consistent with an N5-(hydro)peroxyflavin mechanism rather than a classical C4a-(hydro)peroxyflavin mechanism. A fully enclosed active site is observed in the ternary complex, mediated by interchain interaction of the C terminus at the tetramer interface. The protein C terminus functions in stabilizing tetramer formation and the alkanesulfonate-binding site. MsuD is a small- to medium-chain alkanesulfonate monooxygenase [Liew 2021]
Cloning in Pseudomonas fluorescens: gene msuD, genetic structure, sequence comparisons, recombinant expression of His-tagged enzyme in Escherichia coli strain BL21(DE3) [Liew 2021]
Purification in Pseudomonas fluorescens: recombinant His-tagged enzyme from Escherichia coli strain BL21(DE3) by nickel affinity chromatography, ultrafiltration, and gel filtration [Liew 2021]
Names used in Pseudomonas fluorescens: alkanesulfonate monooxygenase [Liew 2021]; msuD [Liew 2021]; Pfl01_3916 [Liew 2021]; SsuD [Liew 2021]

Protein in Acinetobacter oleivorans: D8JJB2 [Park 2020]
Substrates and products in Acinetobacter oleivorans: hexadecanesulfonate + FMNH2 + O2 -> hexadecanal + FMN + sulfite + H2O [Park 2020]
Function in Acinetobacter oleivorans: physiological function (genes SsuD and TauD, which encode an alkanesulfonate monooxygenase and a taurine dioxygenase, respectively, are both required to protect cells against oxidative stress, including that generated by n-hexadecane degradation and H2O2 exposure. Both the SsuD and TauD knockout strains exhibit increased sensitivity to H2O2 compared to the wild-type strain) [Park 2020]
Expression in Acinetobacter oleivorans: up-regulated (expression of SsuD and TauD occurs under sulfate-limited conditions generated during n-hexadecane degradation. Regulator Cbl is responsible for the expression) [Park 2020]
Names used in Acinetobacter oleivorans: AOLE_19265 [Park 2020]; SsuD [Park 2020]

Protein in Pseudomonas fluorescens Pf0-1: msuD (Q3K9A1) [Liew 2021]
Natural substrates and products in Pseudomonas fluorescens Pf0-1: an alkanesulfonate + FMNH2 + O2 -> an aldehyde + FMN + sulfite + H2O [Liew 2021]; methanesulfonate + FMNH2 + O2 -> formaldehyde + FMN + sulfite + H2O [Liew 2021]
Substrates and products in Pseudomonas fluorescens Pf0-1: 2-[4-(2-hydroxyethyl)piperazin-1-yl]ethanesulfonate + FMNH2 + O2 -> ? + FMN + sulfite + H2O (HEPES) [Liew 2021]; when both the lid and C-terminus are ordered and bound in ternary-MsuD, the active site appears completely enclosed from bulk solvent. The apparent volume is larger than methanesulfonate (MS-), consistent with previously observed activity against larger sulfonate substrates. Therefore, molecular docking of substrates ranging in size from pentanesulfonate to PIPES is explored. Docking returns possible poses with the sulfonate moiety in a similar orientation as observed for MS-, but with variable positioning of alkyl groups. Molecular docking defines MsuD as a small- to medium-chain alkanesulfonate monooxygenase. Substrate binding structures for methanesulfonate (alkanesulfonate), FMNH2, and O2, involving the enzyme's C-terminuns, overview [Liew 2021]; octanesulfonate + FMNH2 + O2 -> octanal + FMN + sulfite + H2O [Liew 2021]

Protein in Acinetobacter oleivorans DR1: D8JJB2 [Park 2020]
Substrates and products in Acinetobacter oleivorans DR1: hexadecanesulfonate + FMNH2 + O2 -> hexadecanal + FMN + sulfite + H2O [Park 2020]

References:
[Eichhorn 2000] Eichhorn, E.; van der Ploeg, J.R.; Leisinger, T. Deletion analysis of the Escherichia coli taurine and alkanesulfonate transport systems (2000), J. Bacteriol., 182, 2687-2795.
[Eichhorn 1999] Eichhorn, E.; van der Ploeg, J.R.; Leisinger, T. Characterization of a two-component alkanesulfonate monooxygenase from Escherichia coli (1999), J. Biol. Chem., 274, 26639-26646.
[Van der Ploeg 2001] Van der Ploeg, J.R.; Eichhorn, E.; Leisinger, T. Sulfonate-sulfur metabolism and its regulation in Escherichia coli (2001), Arch. Microbiol., 176, 1-8.
[Eichhorn 2002] Eichhorn, E.; Davey, C.A.; Sargent, D.F.; Leisinger, T. Monooxygenase SsuD (2002), J. Mol. Biol., 324, 457-468.
[Gao 2005] Gao, B.; Ellis, H.R. Altered mechanism of the alkanesulfonate FMN reductase with the monooxygenase enzyme (2005), Biochem. Biophys. Res. Commun., 331, 1137-1145.
[Gao 2007] Gao, B.; Ellis, H.R. Mechanism of flavin reduction in the alkanesulfonate monooxygenase system (2007), Biochim. Biophys. Acta, 1774, 359-367.
[Abdurachim 2006] Abdurachim, K.; Ellis, H.R. Detection of protein-protein interactions in the alkanesulfonate monooxygenase system from Escherichia coli (2006), J. Bacteriol., 188, 8153-8159.
[Zhan 2008] Zhan, X.; Carpenter, R.A.; Ellis, H.R. Catalytic importance of the substrate binding order for the FMNH2-dependent alkanesulfonate monooxygenase enzyme (2008), Biochemistry, 47, 2221-2230.
[Carpenter 2010] Carpenter, R.A.; Zhan, X.; Ellis, H.R. Catalytic role of a conserved cysteine residue in the desulfonation reaction by the alkanesulfonate monooxygenase enzyme (2010), Biochim. Biophys. Acta, 1804, 97-105.
[Robbins 2014] Robbins, J.; Ellis, H. Steady-state kinetic isotope effects support a complex role of Arg226 in the proposed desulfonation mechanism of alkanesulfonate monooxygenase (2014), Biochemistry, 53, 161-168 .
[Armacost 2014] Armacost, K.; Musila, J.; Gathiaka, S.; Ellis, H.R.; Acevedo, O. Exploring the catalytic mechanism of alkanesulfonate monooxygenase using molecular dynamics (2014), Biochemistry, 53, 3308-3317 .
[Dayal 2015] Dayal, P.V.; Singh, H.; Busenlehner, L.S.; Ellis, H.R. Exposing the alkanesulfonate monooxygenase protein-protein interaction sites (2015), Biochemistry, 54, 7531-7538 .
[Park 2020] Park, C.; Shin, B.; Park, W. Protective role of bacterial alkanesulfonate monooxygenase under oxidative stress (2020), Appl. Environ. Microbiol., 86, e00692 .
[Thakur 2020] Thakur, A.; Somai, S.; Yue, K.; Ippolito, N.; Pagan, D.; Xiong, J.; Ellis, H.R.; Acevedo, O. Substrate-dependent mobile loop conformational changes in alkanesulfonate monooxygenase from accelerated molecular dynamics (2020), Biochemistry, 59, 3582-3593 .
[Liew 2021] Liew, J.J.M.; El Saudi, I.M.; Nguyen, S.V.; Wicht, D.K.; Dowling, D.P. Structures of the alkanesulfonate monooxygenase MsuD provide insight into C-S bond cleavage, substrate scope, and an unexpected role for the tetramer (2021), J. Biol. Chem., 297, 100823 .